Possible Homo sapiens genes, matched automatically to the figure's text: HIF1A, AREG, WNT1, WNT2, WNT2B, WNT3, WNT3A, WNT4, WNT6, WNT7A, WNT7B, WNT8A, WNT8B, WNT9A, WNT9B, WNT10A, WNT10B, WNT11, WNT16, WNT5A, WNT5B, TGFB1, TGFB2, TGFB3, ITK, SLC22A3, IL10, MET

Caption: CSC plasticity in the tumor microenvironment. CSCs exist in dynamic states shaped by signals from the tumor niche, including inflammatory CAFs, immune cells, and hypoxia. These cues drive reversible transitions into immune-evasive, metastasis-primed, or treatment-persistent CSCs. Key pathways include WNT, AREG, Jagged1–Notch, TGF-β, and HIF-1α (hypoxia-inducible factor-1α), highlighting the role of the microenvironment in promoting therapy resistance and metastatic potential. Immune-evasive CSCs downregulate MHC-I, upregulate PD-L1, and secrete IL-10. Metastasis-primed CSCs show increased Vimentin and SNAI1, while treatment-persistent CSCs are linked to quiescence and enrichment in minimal residual disease (MRD). Both EMT and MET states are indicated, with the two cell icons denoting the EMT process and illustrating how cells transition through this state
Paper: Single-cell multi-omics and machine learning for dissecting stemness in cancer. Xinyang Huang, et al. Brief Bioinform. 2025 Sep;26(5). PMC12570030, F4
Pathway figure: CSC plasticity in the tumor microenvironment
